RHEA:27461: D-glycero-alpha-D-manno-heptose 1-phosphate guanylyltransferase

Enzyme classification: EC 2.7.7.71, D-glycero-alpha-D-manno-heptose 1-phosphate guanylyltransferase
Equation: D-glycero-alpha-D-manno-heptose 1-phosphate + GTP + H(+) = GDP-D-glycero-alpha-D-manno-heptose + diphosphate
Left side:
- D-glycero-alpha-D-manno-heptose 1-phosphate [D-glycero-α-D-manno-heptose 1-phosphate(2−)]: CHEBI:61574; formula C7H13O10P, charge -2; SMILES O=P([O-])([O-])O[C@H]1O[C@H]([C@H](O)CO)[C@@H](O)[C@H](O)[C@@H]1O
- GTP [GTP(4−)]: CHEBI:37565; formula C10H12N5O14P3, charge -4; SMILES Nc1nc2c(ncn2[C@@H]2O[C@H](COP(=O)([O-])OP(=O)([O-])OP(=O)([O-])[O-])[C@@H](O)[C@H]2O)c(=O)[nH]1
- H(+) [hydron]: CHEBI:15378; formula H, charge 1; SMILES [H+]
Right side:
- GDP-D-glycero-alpha-D-manno-heptose [GDP-D-glycero-α-D-manno-heptose(2−)]: CHEBI:59971; formula C17H25N5O17P2, charge -2; SMILES Nc1nc2c(ncn2[C@@H]2O[C@H](COP(=O)([O-])OP(=O)([O-])O[C@H]3O[C@H]([C@H](O)CO)[C@@H](O)[C@H](O)[C@@H]3O)[C@@H](O)[C@H]2O)c(=O)[nH]1
- diphosphate [diphosphate(3−)]: CHEBI:33019; formula HO7P2, charge -3; SMILES O=P([O-])([O-])OP(=O)([O-])O
Reaction SMILES (left to right): [H][C@]1([C@H](O)CO)O[C@H](OP(=O)([O-])[O-])[C@@H](O)[C@@H](O)[C@@H]1O.NC1=NC2=C(N=CN2[C@@H]2O[C@H](COP(=O)([O-])OP(=O)([O-])OP(=O)([O-])[O-])[C@@H](O)[C@H]2O)C(=O)N1.[H+]>>[H][C@]1([C@H](O)CO)O[C@H](OP(=O)([O-])OP(=O)([O-])OC[C@H]2O[C@@H](N3C=NC4=C3N=C(N)NC4=O)[C@H](O)[C@@H]2O)[C@@H](O)[C@@H](O)[C@@H]1O.O=P([O-])([O-])OP(=O)([O-])O
Status: approved, chemically balanced.
Cross-references: MetaCyc RXN-11363; KEGG R09772

Enzymes curated in Swiss-Prot (2 proteins, 2 organisms):
- Aneurinibacillus thermoaerophilus: hddC, D-glycero-alpha-D-manno-heptose 1-phosphate guanylyltransferase (Q9AGY6; experimental; PMID:11279237)
- Campylobacter jejuni subsp. jejuni serotype O:2 (strain ATCC 700819 / NCTC 11168): hddC, D-glycero-alpha-D-manno-heptose 1-phosphate guanylyltransferase (Q0P8J1; experimental; PMID:31449400)

Literature: PMID:11751812, PMID:12101286, PMID:11279237
